The Trp53-Trp53inp1-Tnfrsf10b Pathway Regulates the Radiation Response of Mouse Spermatogonial Stem Cells
The Trp53-Trp53inp1-Tnfrsf10b Pathway Regulates the Radiation Response of Mouse Spermatogonial Stem Cells. Kei Ishii, et al. Stem Cell Reports. 2014 Oct 14;3(4):676-689. PMC4223695, GA1

Text mining of the figure suggests these Homo sapiens genes: TNFRSF10B, TNFSF10, TP53
